4-amidino-2-nitrophenyl 4'-anisate
Homo sapiens, Comparative Toxicogenomics Database, MeSH C051327

Interactions in context:
- PLAT protein results in increased metabolism of 4-amidino-2-nitrophenyl 4'-anisate (PMID 3101668)
